Pathway: isopentenyl diphosphate biosynthesis via DXP pathway
Organism: Escherichia coli O8 (strain IAI1)

Class: Isoprenoid biosynthesis

Sub-pathway: isopentenyl diphosphate from 1-deoxy-D-xylulose 5-phosphate
Step 2 of 6: 2-C-methyl-D-erythritol 4-phosphate cytidylyltransferase, gene ispD (ECIAI1_2848), UniProt B7LXF9, EC 2.7.7.60
  2-C-methyl-D-erythritol 4-phosphate + CTP + H(+) = 4-CDP-2-C-methyl-D-erythritol + diphosphate [RHEA:13429]
  Evidence for the pathway: by sequence model
Step 3 of 6: 4-diphosphocytidyl-2-C-methyl-D-erythritol kinase, gene ispE (ECIAI1_1229), UniProt B7LXC3, EC 2.7.1.148
  4-CDP-2-C-methyl-D-erythritol + ATP = 4-CDP-2-C-methyl-D-erythritol 2-phosphate + ADP + H(+) [RHEA:18437]
  Evidence for the pathway: by sequence model
Step 4 of 6: 2-C-methyl-D-erythritol 2,4-cyclodiphosphate synthase, gene ispF (ECIAI1_2847), UniProt B7LXF8, EC 4.6.1.12
  4-CDP-2-C-methyl-D-erythritol 2-phosphate = 2-C-methyl-D-erythritol 2,4-cyclic diphosphate + CMP [RHEA:23864]
  Cofactors: a divalent metal cation
  Evidence for the pathway: by sequence model
Step 5 of 6: 4-hydroxy-3-methylbut-2-en-1-yl diphosphate synthase (flavodoxin), gene ispG (ECIAI1_2567), UniProt B7M7L9, EC 1.17.7.3
  (2E)-4-hydroxy-3-methylbut-2-enyl diphosphate + oxidized [flavodoxin] + H2O + 2 H(+) = 2-C-methyl-D-erythritol 2,4-cyclic diphosphate + reduced [flavodoxin] [RHEA:43604]
  Cofactors: [4Fe-4S] cluster
  Evidence for the pathway: by sequence model
Step 6 of 6: 4-hydroxy-3-methylbut-2-enyl diphosphate reductase, gene ispH (ECIAI1_0030), UniProt B7M0C5, EC 1.17.7.4
  isopentenyl diphosphate + 2 oxidized [2Fe-2S]-[ferredoxin] + H2O = (2E)-4-hydroxy-3-methylbut-2-enyl diphosphate + 2 reduced [2Fe-2S]-[ferredoxin] + 2 H(+) [RHEA:24488]
  dimethylallyl diphosphate + 2 oxidized [2Fe-2S]-[ferredoxin] + H2O = (2E)-4-hydroxy-3-methylbut-2-enyl diphosphate + 2 reduced [2Fe-2S]-[ferredoxin] + 2 H(+) [RHEA:24825]
  Cofactors: [4Fe-4S] cluster
  Function: Catalyzes the conversion of 1-hydroxy-2-methyl-2-(E)-butenyl 4-diphosphate (HMBPP) into a mixture of isopentenyl diphosphate (IPP) and dimethylallyl diphosphate (DMAPP). Acts in the terminal step of the DOXP/MEP pathway for isoprenoid precursor biosynthesis.
  Evidence for the pathway: by sequence model
